TNF signalling pathway
Targeted Cancer Therapy with Tumor Necrosis Factor-Alpha. Weibo Cai, et al. Biochem Insights. ;2008:15-21. PMC3792586, F1

The TNF signalling pathway. DD: death domain; FADD: Fas-associated death domain; FAN: factor associated with neutral-sphingomyelinase; FLICE: FADD-like interleukin-1β-converting enzyme; JNK/SAPK: c-Jun N-terminal kinase/stress-activated protein kinase; MADD: MAPK-activating death domain; NF-κB: nuclear factor kappa B; NIK: NFκB-inducing kinase; RIP: receptor interacting protein; SMase: sphingomyelinase; TRADD: TNFR-associated death domain; TRAF-2: TNFR-associated factor-2.

Text mining of the figure suggests these Homo sapiens genes: TNF, MADD, TRADD, TRAF2, FADD
